Galactose metabolism in Lacticaseibacillus casei (Lactobacillus casei)

Class: Carbohydrate metabolism

Member: UDP-glucose 4-epimerase, gene galE, UniProt O84903, EC 5.1.3.2
  UDP-alpha-D-glucose = UDP-alpha-D-galactose [RHEA:22168]
  Cofactors: NAD(+)
Member: Galactokinase, gene galK, UniProt O84902, EC 2.7.1.6
  alpha-D-galactose + ATP = alpha-D-galactose 1-phosphate + ADP + H(+) [RHEA:13553]
  Location: Cytoplasm
  Evidence for the pathway: by sequence model
Member: Galactose-1-phosphate uridylyltransferase, gene galT, UniProt O84904, EC 2.7.7.12
  alpha-D-galactose 1-phosphate + UDP-alpha-D-glucose = alpha-D-glucose 1-phosphate + UDP-alpha-D-galactose [RHEA:13989]
  Location: Cytoplasm
  Evidence for the pathway: by sequence model
Regulator: HTH-type transcriptional regulator GalR, gene galR, UniProt O84905
  Function: Repressor of the galactose operon. Binds galactose as an inducer (By similarity).
